Automatic matches of the figure's words to Homo sapiens gene names (unchecked): BRCA1, GPX4, GCLC, SOD2

Caption: Schematic depicting neuroprotective roles of BRCA1 towards I/R injury. Excessive ROS production damages macromolecule DNA and lipids. BRCA1 binds directly to NRF2 via its BRCT domain and facilitates NRF2-mediated antioxidant response. Then the downstream ARE genes, including HO-1, NQO1, GCLC, GPX4 and SOD2 are induced, which reduces ROS production and attenuates lipid peroxidation. Meanwhile, BRCA1 promotes DSBs repair through up-regulating Ku70/Ku80 in NHEJ pathway. As a result, neuronal cell death is inhibited.
Paper: Breast cancer susceptibility protein 1 (BRCA1) rescues neurons from cerebral ischemia/reperfusion injury through NRF2-mediated antioxidant pathway. Pengfei Xu, et al. Redox Biol. 2018 Sep;18:158-172. PMC6068089, Fig. 9
Pathway figure: Schematic depicting neuroprotective roles of BRCA1 towards I/R injury
